Target: C1QTNF7
Organism: Homo sapiens
Identifier: Q9BXJ2
Protein name: Complement C1q tumor necrosis factor-related protein 7

Regulation collected from pathway and interaction resources:
1. AR (Androgen receptor) regulates transcription of C1QTNF7 [HTRIdb; PMID 20610535]
2. FOXP3 (Forkhead box protein P3) regulates transcription of C1QTNF7 [HTRIdb; PMID 20554955]

Intercellular roles and location: ecm, extracellular, intracellular, ligand, secreted